Reaction: ferricytochrome c:selenite oxidoreductase
KEGG reaction R07229

Equation:
Selenite + H2O + Ferricytochrome c <=> Selenate + Ferrocytochrome c

Compounds:
* H2O (C00001, H2O)
* Ferricytochrome c (C00125, C42H44FeN8O8S2R4)
* Ferrocytochrome c (C00126, C42H44FeN8O8S2R4)
* Selenite (C05684, SeO3)
* Selenate (C05697, H2SeO4)

Substrate-product pairs:
* Selenite / Selenate (RC02420)

Pathways:
* Selenocompound metabolism (map00450)

Enzymes:
* selenate reductase (cytochrome c) (EC 1.97.1.9)

Orthologs:
* Tat-targeted selenate reductase subunit YnfE (ynfE, K07309): E. coli ynfE
* Tat-targeted selenate reductase subunit YnfF (ynfF, K07310): E. coli ynfF
* putative selenate reductase (ygfK, K12527): E. coli ygfK
* putative selenate reductase molybdopterin-binding subunit (xdhD, K12528): E. coli xdhD
* putative selenate reductase FAD-binding subunit (ygfM, K12529): E. coli ygfM
* selenate/chlorate reductase subunit alpha (serA, clrA, K17050)
* selenate/chlorate reductase subunit beta (serB, clrB, K17051)
* selenate/chlorate reductase subunit gamma (serC, clrC, K17052)

Cross-references:
* RHEA: 14032
